MNXR194912: phosphoenolpyruvate--glycerone phosphotransferase

Reaction: DhaK + dihydroxyacetone = Enzyme-ligand complex
Not balanced or not checked.
Compounds:
- DhaK (MNXM1137279; sabiorkM:31602)
- dihydroxyacetone (MNXM460; chebi:16016), C3H6O3, charge 0, SMILES O=C(CO)CO
- Enzyme-ligand complex (MNXM162296; sabiorkM:29030)
EC numbers: 2.7.1.121 (phosphoenolpyruvate--glycerone phosphotransferase); 2.7.1.29 (glycerone kinase)

The same reaction in each source database:
- SABIO-RK 15473: Dihydroxyacetone + DhaK = Enzyme-ligand complex
